Transcription factor: NKX2-1 (NK2 homeobox 1)
Species: Homo sapiens
Database: HTRIdb
Content: experimentally verified transcription factor binding to human genes, grouped by technique and paper

Electrophoretic Mobility Shift Assay, PMID 10710519 (1):
- SFTPB (surfactant protein B)

Electrophoretic Mobility Shift Assay, PMID 12040027 (1):
SFTPA1
